ATP2A1
Organism: Homo sapiens

Complexes listed under this subunit:
SLN-ATP2A1 complex: SLN, ATP2A1 [CORUM; PMID 25983321]
SLN-PLN-SERCA1A complex: SLN, ATP2A1, PLN [CORUM; PMID 24358354]